Organism: Homo sapiens
Source: CORUM
Cell line: HEK293 cells
Purification: confocal microscopy
Reference: PMID 12446722

Subunits (2):
- RAMP2 (receptor activity modifying protein 2): Receptor activity-modifying protein 2
- VIPR1 (vasoactive intestinal peptide receptor 1): Vasoactive intestinal polypeptide receptor 1

Complex: RAMP2-VIPR1 complex
The RAMP2-VIPR1 heterodimer displays a significant enhancement of agonist-mediated phosphoinositide hydrolysis with no change in cAMP stimulation compared with the VIPR1 alone. The RAMP2-VIPR1 complex does not show altered phenotypic behavior compared with the VIPR1 alone, as determined using radioligand binding in COS-7 cells.
Synonyms: RAMP2-VPAC1 complex
Functions: plasma membrane; signal transduction; G protein-coupled receptor signaling pathway
